Copper
Enchytraeus albidus, Comparative Toxicogenomics Database, MeSH D003300

Copper results in decreased expression of mRNA:
- GDF11, ILKAP (PMID 21892792)
